Pathway figure: General scheme of the human Hedgehog signaling pathway
Paper: Hedgehog signaling in humans:
the HH_Signal pathway_db knowledge base. T.A. Bukharina, et al. Vavilovskii Zhurnal Genet Selektsii. 2025 Dec;29(7). PMC12803908, F1
Automatic matches of the figure's words to Homo sapiens gene names (unchecked): IHH, SHH, DHH, PTCH1, PTCH2, GLI3, SUFU, BCL2, GLI1, SMO, GLI2

Caption: a – the mechanism of action when no HH ligand is present; b – the mechanism when PTCH1/2 receptors bind to HH ligands (details explained in text)
